STATmoduleVariants (Virtual Cell model, repository virtualcell/vcdb)

An enzyme substrate complex for stat-phosphatase is considered explicityly. This was done to check the assumption of MM-kinetics for stat-phosphatase action. However, the parameters were chosen to effectively give the same Km & Vm.

Compartments: sol; nucleus; extraCellular; pm; nm

Species
- tyrosine phosphorylated stat3 [sol]: symbol Pstat_sol; initial 0
- stat3 [nucleus]: symbol stat_nucleus; initial 0.1
- tyrPstat3 dimer [nucleus]: symbol PstatDimer_nucleus; initial 0
- statPaseCompl_nucleus: in nucleus; initial 0
- stat3 phosphatase: symbol statPhosphatase_nucleus; in nucleus; initial 0.1
- stat3 [sol]: symbol stat_sol; initial 0.9
- tyrPstat3 dimer [sol]: symbol PstatDimer_sol; initial 0
- stat kinase: symbol statKinase_sol; in sol; initial 0.005
- tyrosine phosphorylated stat3 [nucleus]: symbol Pstat_nucleus; initial 0

Reactions
1. tyrPstat3 dimerisatnNuc: 2 tyrosine phosphorylated stat3 [nucleus] <=> tyrPstat3 dimer [nucleus]
   rate = ((Kf_tyrPstat3_dimerisatnNuc * pow(Pstat_nucleus,2.0)) - (Kr_tyrPstat3_dimerisatnNuc * PstatDimer_nucleus))
   with Kf_tyrPstat3_dimerisatnNuc = 0.6 s-1.uM-1, Kr_tyrPstat3_dimerisatnNuc = 0.03 s-1
   in nucleus
2. statDephosphlatn: statPaseCompl_nucleus <=> stat3 phosphatase + stat3 [nucleus]
   rate = (kcat_statDephosphlatn * statPaseCompl_nucleus)
   with kcat_statDephosphlatn = 1 s-1
   in nucleus
3. statPhosphlatn: stat3 [sol] <=> tyrosine phosphorylated stat3 [sol]
   modifier: stat kinase (raises the rate)
   rate = (Kcat_statPhosphlatn * statKinase_sol * stat_sol / (Km_statPhosphlatn + stat_sol))
   with Km_statPhosphlatn = 4 uM, Kcat_statPhosphlatn = 1 s-1
   in sol
4. ESformatn: tyrosine phosphorylated stat3 [nucleus] + stat3 phosphatase <=> statPaseCompl_nucleus
   rate = (((Kf_ESformatn * Pstat_nucleus) * statPhosphatase_nucleus) - (Kr_ESformatn * statPaseCompl_nucleus))
   with Kf_ESformatn = 0.6 s-1.uM-1, Kr_ESformatn = 0.2 s-1
   in nucleus
5. statTyrP dimerisatnSol: 2 tyrosine phosphorylated stat3 [sol] <=> tyrPstat3 dimer [sol]
   rate = ((Kf_statTyrP_dimerisatnSol * pow(Pstat_sol,2.0)) - (Kr_statTyrP_dimerisatnSol * PstatDimer_sol))
   with Kf_statTyrP_dimerisatnSol = 0.6 s-1.uM-1, Kr_statTyrP_dimerisatnSol = 0.03 s-1
   in sol
6. stat3_import: stat3 [sol] <=> stat3 [nucleus]
   rate = (stat_impMax * stat_sol / (Ks_imp + stat_sol))
   with stat_impMax = 0.006 uM.um.s-1, Ks_imp = 3 uM
   in nm
7. PstatDimer_ import: tyrPstat3 dimer [sol] <=> tyrPstat3 dimer [nucleus]
   rate = (PstatDimer_impMax * PstatDimer_sol / (Kpsd_imp + PstatDimer_sol))
   with Kpsd_imp = 0.3 uM, PstatDimer_impMax = 0.045 uM.um.s-1
   in nm
8. stat_export: stat3 [sol] <=> stat3 [nucleus]
   rate = (stat_expMax * stat_nucleus / (Ks_exp + stat_nucleus))
   with stat_expMax = -0.06 uM.um.s-1, Ks_exp = 0.6 uM
   in nm